A KEGG reference pathway (all organisms)

Interactions and regulation
  Key: -> activation, -| inhibition, => induced expression, =| repressed expression, --- binding, -+- dissociation, ..> indirect effect, -/- lost interaction, ... state change.
  APAF1 -> CASP9
  CASP9 -> CASP3
  CASP1 -> BID
  TARDBP -| ND1 group (ND1, ND2, ND3, ND4, ND4L, ND5, ND6, NDUFV1, NDUFV2, NDUFV3, NDUFA1, NDUFA2, NDUFA3, NDUFA4, NDUFA5, NDUFA6, NDUFA7, NDUFA8, NDUFA9, NDUFA10, NDUFAB1, NDUFA11, NDUFA12, NDUFA13, NDUFB1, NDUFB2, NDUFB3, NDUFB4, NDUFB5, NDUFB6, NDUFB7, NDUFB8, NDUFB9, NDUFB10, NDUFB11, NDUFS1, NDUFS2, NDUFS3, NDUFS4, NDUFS5, NDUFS6, NDUFS7, NDUFS8, NDUFC1, NDUFC2)
  BCL2L1 -/- CYC
  CYC -> CASP9
  BAX -> CYC (indirect effect)
  BAD -> CYC (indirect effect)
  BCL2 --- SOD1
  SOD1 -> Superoxide/Hydrogen peroxide/Peroxynitrite
  SOD1 -| BCL2; TOM40; VDAC1
  SOD1 -| SDHA group (SDHA, SDHB, SDHC, SDHD); COX3 group (COX3, COX1, COX2, COX4, COX5A, COX5B, COX6A, COX6B, COX6C, COX7A, COX7B, COX7C, COX8) (indirect effect)
  Superoxide/Hydrogen peroxide/Peroxynitrite -| SLC1A2
  BCL2 -/- CYC
  ALS2 --- RAC1
  ALS2 -/- RAB5A
  NOS2 -> Nitric oxide
  PINK1 -> PARK2
  the complex of TBK1 + TANK -> SMCR8 (phosphorylation)
  the complex of TBK1 + TANK -/- OPTN; SQSTM1
  SQSTM1 -/- MAP1LC
  OPTN -/- MAP1LC
  MTOR -| the complex of ULK1/ULK2 + ATG13 + RB1CC1 + ATG101 (phosphorylation)
  the complex of C9ORF72 + WDR41 + SMCR8 -> RAB8A/RAB39B
  RAB1A -/- C9ORF72
  C9ORF72 -/- the complex of ULK1/ULK2 + ATG13 + RB1CC1 + ATG101
  AMBRA1 -> the complex of BECN + PIK3R4 + NRBF2 + PIK3C3 + ATG14L (phosphorylation)
  the complex of BECN + PIK3R4 + NRBF2 + PIK3C3 + ATG14L -> 1-Phosphatidyl-1D-myo-inositol 3-phosphate
  1-Phosphatidyl-1D-myo-inositol 3-phosphate -> WIPI1_2
  ATG2 --- WIPI1_2
  SOD1 -| the complex of PSMA6 group (PSMA6, PSMA2, PSMA4, PSMA7, PSMA5, PSMA1, PSMA3, PSMB6, PSMB7, PSMB3, PSMB2, PSMB5, PSMB1, PSMB4) + PSMC2 group (PSMC2, PSMC1, PSMC4, PSMC6, PSMC3, PSMC5, PSMD2, PSMD1, PSMD3, PSMD9, PSMD12, PSMD11, PSMD6, PSMD7, PSMD13, PSMD4, PSMD14, PSMD8, RPN13, SHFM1) (phosphorylation)
  SOD1 -/- PPP3C/PPP3R
  SOD1 -| DERL1
  PPP3C/PPP3R -/- TARDBP
  TARDBP -| the complex of PSMA6 group + PSMC2 group (indirect effect)
  the complex of ULK1/ULK2 + ATG13 + ATG101 -> the complex of BECN + PIK3R4 + NRBF2 + PIK3C3 + ATG14L (phosphorylation)
  NCBP1 --- RNA
  RNA -/- RNA
  NXF --- RNA
  THOC4 --- RNA
  NXT1_2 --- RNA
  SRSF3/SRSF7 --- RNA
  the complex of PARK2 + HDAC6 -> TARDBP (ubiquitination)
  TARDBP -/- RNA
  TLS -/- RNA
  ATXN2 -/- RNA
  HNRNPA1_3/HNRNPA2B1 -/- RNA
  L-Glutamate -> GRIA1 group (GRIA1, GRIA2, GRIN1, GRIN2A, GRIN2B, GRIN2C, GRIN2D)
  SOD1 -| HSPA5 (phosphorylation)
  HSPA5 -| ATF6A; ERN1; EIF2AK3 (phosphorylation)
  ERN1 -> XBP1; TRAF2
  TRAF2 -> MAP3K5; CASP12
  ATF6A => DDIT3
  EIF2AK3 -> EIF2S1
  EIF2S1 -> ATF4
  ATF4 => DDIT3
  CHCHD10 -/- TARDBP
  VAPB -| ATF6A (phosphorylation)
  TNF -> TNFRSF1A/TNFRSF1B
  TNFRSF1A/TNFRSF1B -> DAXX
  DAXX -> MAP3K5
  MAP3K5 -> MAP2K3; MAP2K6 (phosphorylation)
  MAP2K6 -> P38 (phosphorylation)
  P38 phosphorylates NEFL, NEF3 and NEFH
  NEFH -| KIF5/KLC
  NEF3 -| KIF5/KLC
  NEFL -| KIF5/KLC
  MAP2K3 -> P38 (phosphorylation)
  NOS1 -> Nitric oxide
  NRG1 group (NRG1, NRG2, NRG3, NRG4) -/- ERBB4
  Copper -> SOD1
  SOD1 -> Hydrogen peroxide
  gpx -> H2O
  katE -> H2O
  SOD1 -> Hydroxyl radical
  Hydroxyl radical -| NEFL; NEF3; NEFH
  SOD1 -| NEFL
  PRPH --- NEFL; NEF3; NEFH
  SOD1 -| the complex of HAP1 + DCTN1 group (DCTN1, DCTN2, DCTN3, DCTN4, DCTN5, DCTN6, ACTR1, ACTR10) + DNAH group (DNAH, DNALI, DNAI1, DNAI2, DNAL1, DNAL4)

Orthologs on the map
  succinate dehydrogenase (ubiquinone) flavoprotein subunit (SDHA, SDH1, K00234) [EC 1.3.5.1]: human SDHA; budding yeast SDH9, SDH1
  succinate dehydrogenase (ubiquinone) iron-sulfur subunit (SDHB, SDH2, K00235) [EC 1.3.5.1]: human SDHB; budding yeast SDH2
  succinate dehydrogenase (ubiquinone) cytochrome b560 subunit (SDHC, SDH3, K00236): human SDHC; budding yeast SDH3, SHH3
  succinate dehydrogenase (ubiquinone) membrane anchor subunit (SDHD, SDH4, K00237): human SDHD; budding yeast SDH4, SHH4
  ubiquinol-cytochrome c reductase iron-sulfur subunit (UQCRFS1, RIP1, K00411) [EC 7.1.1.8]: human UQCRFS1; budding yeast RIP1
  ubiquinol-cytochrome c reductase cytochrome b subunit (CYTB, petB, K00412): human MT-CYB; budding yeast COB, BI2, BI3, BI4
  ubiquinol-cytochrome c reductase cytochrome c1 subunit (CYC1, CYT1, K00413): human CYC1; budding yeast CYT1
  ubiquinol-cytochrome c reductase core subunit 1 (QCR1, UQCRC1, K00414): human UQCRC1; budding yeast COR1
  ubiquinol-cytochrome c reductase core subunit 2 (QCR2, UQCRC2, K00415): human UQCRC2; budding yeast QCR2
  ubiquinol-cytochrome c reductase subunit 6 (QCR6, UQCRH, K00416): human UQCRHL, UQCRH; budding yeast QCR6
  ubiquinol-cytochrome c reductase subunit 7 (QCR7, UQCRB, K00417): human UQCRB; budding yeast QCR7
  ubiquinol-cytochrome c reductase subunit 8 (QCR8, UQCRQ, K00418): human UQCRQ; budding yeast QCR8
  ubiquinol-cytochrome c reductase subunit 9 (QCR9, UCRC, K00419): human UQCR10; budding yeast QCR9
  ubiquinol-cytochrome c reductase subunit 10 (QCR10, UQCR, K00420): human UQCR11; budding yeast QCR10
  glutathione peroxidase (gpx, btuE, K00432) [EC 1.11.1.9]: human GPX6, GPX1, GPX2, GPX3, GPX5, GPX7, GPX8; E. coli btuE
  phosphatidylinositol 3-kinase (PIK3C3, VPS34, K00914) [EC 2.7.1.137]: human PIK3C3; budding yeast VPS34
  caspase 1 (CASP1, K01370) [EC 3.4.22.36]: human CASP1
  apoptotic protease-activating factor (APAF1, K02084): human APAF1
  F-type H+-transporting ATPase subunit 8 (ATPeF08, MTATP8, K02125): human MT-ATP8; budding yeast ATP8
  F-type H+-transporting ATPase subunit a (ATPeF0A, MTATP6, K02126): human MT-ATP6; budding yeast ATP6
  F-type H+-transporting ATPase subunit b (ATPeF0B, ATP5F1, K02127): human ATP5PB; budding yeast ATP4
  F-type H+-transporting ATPase subunit c (ATPeF0C, ATP5G, K02128): human ATP5MC1, ATP5MC2, ATP5MC3; budding yeast OLI1
  F-type H+-transporting ATPase subunit 6 (ATPeF0F6, ATP5J, K02131): human ATP5PF
  F-type H+-transporting ATPase subunit alpha (ATPeF1A, ATP5A1, K02132): human ATP5F1A; budding yeast ATP1
  F-type H+-transporting ATPase subunit beta (ATPeF1B, ATP5B, K02133) [EC 7.1.2.2]: human ATP5F1B; budding yeast ATP2
  F-type H+-transporting ATPase subunit delta (ATPeF1D, ATP5D, K02134): human ATP5F1D; budding yeast ATP16
  F-type H+-transporting ATPase subunit epsilon (ATPeF1E, ATP5E, K02135): human ATP5F1E; budding yeast ATP15
  F-type H+-transporting ATPase subunit gamma (ATPeF1G, ATP5C1, K02136): human ATP5F1C; budding yeast ATP3
  F-type H+-transporting ATPase subunit O (ATPeF0O, ATP5O, K02137): human ATP5PO; budding yeast ATP5
  F-type H+-transporting ATPase subunit d (ATPeF0D, ATP5H, K02138): human ATP5PD; budding yeast ATP7
  Bcl-2-antagonist of cell death (BAD, K02158): human BAD
  apoptosis regulator BAX (BAX, K02159): human BAX
  apoptosis regulator Bcl-2 (BCL2, K02161): human BCL2
  caspase 3 (CASP3, K02187) [EC 3.4.22.56]: human CASP3
  cytochrome c oxidase subunit 1 (COX1, K02256) [EC 7.1.1.9]: human MT-CO1; budding yeast COX1, AI4, AI5_ALPHA
  cytochrome c oxidase subunit 2 (COX2, K02261): human MT-CO2; budding yeast COX2
  cytochrome c oxidase subunit 3 (COX3, K02262): human MT-CO3; budding yeast COX3
  cytochrome c oxidase subunit 4 (COX4, K02263): human COX4I1, COX4I2; budding yeast COX5B, COX5A
  cytochrome c oxidase subunit 5a (COX5A, K02264): human COX5A; budding yeast COX6
  cytochrome c oxidase subunit 5b (COX5B, K02265): human COX5B; budding yeast COX4
  cytochrome c oxidase subunit 6a (COX6A, K02266): human COX6A1, COX6A2; budding yeast COX13
  cytochrome c oxidase subunit 6b (COX6B, K02267): human COX6B2, COX6B1; budding yeast COX12
  cytochrome c oxidase subunit 6c (COX6C, K02268): human COX6C
  cytochrome c oxidase subunit 7a (COX7A, K02270): human COX7A1, COX7A2, COX7A2L
  cytochrome c oxidase subunit 7b (COX7B, K02271): human COX7B, COX7B2
  cytochrome c oxidase subunit 7c (COX7C, K02272): human COX7C; budding yeast COX8
  cytochrome c oxidase subunit 8 (COX8, K02273): human COX8A, COX8C
  death-associated protein 6 (DAXX, K02308): human DAXX
  20S proteasome subunit alpha 6 (PSMA1, K02725) [EC 3.4.25.1]: human PSMA1; budding yeast PRE5
  20S proteasome subunit alpha 2 (PSMA2, K02726) [EC 3.4.25.1]: human PSMA2; budding yeast PRE8
  20S proteasome subunit alpha 7 (PSMA3, K02727) [EC 3.4.25.1]: human PSMA3; budding yeast PRE10
  20S proteasome subunit alpha 3 (PSMA4, K02728) [EC 3.4.25.1]: human PSMA4; budding yeast PRE9
  20S proteasome subunit alpha 5 (PSMA5, K02729) [EC 3.4.25.1]: human PSMA5; budding yeast PUP2
  20S proteasome subunit alpha 1 (PSMA6, K02730) [EC 3.4.25.1]: human PSMA6; budding yeast SCL1
  20S proteasome subunit alpha 4 (PSMA7, K02731) [EC 3.4.25.1]: human PSMA8, PSMA7; budding yeast PRE6
  20S proteasome subunit beta 6 (PSMB1, K02732) [EC 3.4.25.1]: human PSMB1; budding yeast PRE7
  20S proteasome subunit beta 4 (PSMB2, K02734) [EC 3.4.25.1]: human PSMB2; budding yeast PRE1
  20S proteasome subunit beta 3 (PSMB3, K02735) [EC 3.4.25.1]: human PSMB3; budding yeast PUP3
  20S proteasome subunit beta 7 (PSMB4, K02736) [EC 3.4.25.1]: human PSMB4; budding yeast PRE4
  20S proteasome subunit beta 5 (PSMB5, K02737) [EC 3.4.25.1]: human PSMB5; budding yeast PRE2
  20S proteasome subunit beta 1 (PSMB6, K02738) [EC 3.4.25.1]: human PSMB6; budding yeast PRE3
  20S proteasome subunit beta 2 (PSMB7, K02739) [EC 3.4.25.1]: human PSMB7; budding yeast PUP1
  26S proteasome regulatory subunit N1 (PSMD2, RPN1, K03028): human PSMD2; budding yeast RPN1
  26S proteasome regulatory subunit N10 (PSMD4, RPN10, K03029): human PSMD4; budding yeast RPN10
  26S proteasome regulatory subunit N11 (PSMD14, RPN11, K03030): human PSMD14; budding yeast RPN11
  26S proteasome regulatory subunit N12 (PSMD8, RPN12, K03031): human PSMD8; budding yeast RPN12
  26S proteasome regulatory subunit N2 (PSMD1, RPN2, K03032): human PSMD1; budding yeast RPN2
  26S proteasome regulatory subunit N3 (PSMD3, RPN3, K03033): human PSMD3; budding yeast RPN3
  26S proteasome regulatory subunit N5 (PSMD12, RPN5, K03035): human PSMD12; budding yeast RPN5
  26S proteasome regulatory subunit N6 (PSMD11, RPN6, K03036): human PSMD11; budding yeast RPN6
  26S proteasome regulatory subunit N7 (PSMD6, RPN7, K03037): human PSMD6; budding yeast RPN7
  26S proteasome regulatory subunit N8 (PSMD7, RPN8, K03038): human PSMD7; budding yeast RPN8
  26S proteasome regulatory subunit N9 (PSMD13, RPN9, K03039): human PSMD13; budding yeast RPN9
  26S proteasome regulatory subunit T1 (PSMC2, RPT1, K03061): human PSMC2; budding yeast RPT1
  26S proteasome regulatory subunit T2 (PSMC1, RPT2, K03062): human PSMC1; budding yeast RPT2
  26S proteasome regulatory subunit T3 (PSMC4, RPT3, K03063): human PSMC4; budding yeast RPT3
  26S proteasome regulatory subunit T4 (PSMC6, RPT4, K03064): human PSMC6; budding yeast RPT4
  26S proteasome regulatory subunit T5 (PSMC3, RPT5, K03065): human PSMC3; budding yeast RPT5
  26S proteasome regulatory subunit T6 (PSMC5, RPT6, K03066): human PSMC5; budding yeast RPT6
  tumor necrosis factor superfamily, member 2 (TNF, TNFA, K03156): human TNF
  tumor necrosis factor receptor superfamily member 1A (TNFRSF1A, TNFR1, K03158): human TNFRSF1A
  TNF receptor-associated factor 2 (TRAF2, K03173) [EC 2.3.2.27]: human TRAF2
  translation initiation factor 2 subunit 1 (EIF2S1, K03237): human EIF2S1; budding yeast SUI2
  catalase (katE, CAT, K03781) [EC 1.11.1.6]: human CAT; budding yeast CTA1, CTT1; E. coli katE
  NADH-ubiquinone oxidoreductase chain 1 (ND1, K03878) [EC 7.1.1.2]: human MT-ND1
  NADH-ubiquinone oxidoreductase chain 2 (ND2, K03879) [EC 7.1.1.2]: human MT-ND2
  NADH-ubiquinone oxidoreductase chain 3 (ND3, K03880) [EC 7.1.1.2]: human MT-ND3
  NADH-ubiquinone oxidoreductase chain 4 (ND4, K03881) [EC 7.1.1.2]: human MT-ND4
  NADH-ubiquinone oxidoreductase chain 4L (ND4L, K03882) [EC 7.1.1.2]: human MT-ND4L
  NADH-ubiquinone oxidoreductase chain 5 (ND5, K03883) [EC 7.1.1.2]: human MT-ND5
  NADH-ubiquinone oxidoreductase chain 6 (ND6, K03884) [EC 7.1.1.2]: human MT-ND6
  NADH dehydrogenase (ubiquinone) Fe-S protein 1 (NDUFS1, K03934) [EC 7.1.1.2]: human NDUFS1
  NADH dehydrogenase (ubiquinone) Fe-S protein 2 (NDUFS2, K03935) [EC 7.1.1.2]: human NDUFS2
  NADH dehydrogenase (ubiquinone) Fe-S protein 3 (NDUFS3, K03936) [EC 7.1.1.2]: human NDUFS3
  NADH dehydrogenase (ubiquinone) Fe-S protein 4 (NDUFS4, K03937): human NDUFS4
  NADH dehydrogenase (ubiquinone) Fe-S protein 5 (NDUFS5, K03938): human NDUFS5
  NADH dehydrogenase (ubiquinone) Fe-S protein 6 (NDUFS6, K03939): human NDUFS6
  NADH dehydrogenase (ubiquinone) Fe-S protein 7 (NDUFS7, K03940) [EC 7.1.1.2]: human NDUFS7
  NADH dehydrogenase (ubiquinone) Fe-S protein 8 (NDUFS8, K03941) [EC 7.1.1.2]: human NDUFS8
  NADH dehydrogenase (ubiquinone) flavoprotein 1 (NDUFV1, K03942) [EC 7.1.1.2]: human NDUFV1
  NADH dehydrogenase (ubiquinone) flavoprotein 2 (NDUFV2, K03943) [EC 7.1.1.2]: human NDUFV2
  NADH dehydrogenase (ubiquinone) flavoprotein 3 (NDUFV3, K03944): human NDUFV3
  NADH dehydrogenase (ubiquinone) 1 alpha subcomplex subunit 1 (NDUFA1, K03945): human NDUFA1
  NADH dehydrogenase (ubiquinone) 1 alpha subcomplex subunit 2 (NDUFA2, K03946): human NDUFA2
  NADH dehydrogenase (ubiquinone) 1 alpha subcomplex subunit 3 (NDUFA3, K03947): human NDUFA3
  NADH dehydrogenase (ubiquinone) 1 alpha subcomplex subunit 4 (NDUFA4, K03948): human 107984365, COXFA4, COXFA4L2
  NADH dehydrogenase (ubiquinone) 1 alpha subcomplex subunit 5 (NDUFA5, K03949): human NDUFA5
  NADH dehydrogenase (ubiquinone) 1 alpha subcomplex subunit 6 (NDUFA6, K03950): human NDUFA6
  NADH dehydrogenase (ubiquinone) 1 alpha subcomplex subunit 7 (NDUFA7, K03951): human NDUFA7
  NADH dehydrogenase (ubiquinone) 1 alpha subcomplex subunit 8 (NDUFA8, K03952): human NDUFA8
  NADH dehydrogenase (ubiquinone) 1 alpha subcomplex subunit 9 (NDUFA9, K03953): human NDUFA9
  NADH dehydrogenase (ubiquinone) 1 alpha subcomplex subunit 10 (NDUFA10, K03954): human NDUFA10
  NADH dehydrogenase (ubiquinone) 1 alpha/beta subcomplex 1, acyl-carrier protein (NDUFAB1, K03955): human NDUFAB1; budding yeast ACP1
  NADH dehydrogenase (ubiquinone) 1 alpha subcomplex subunit 11 (NDUFA11, K03956): human NDUFA11
  NADH dehydrogenase (ubiquinone) 1 beta subcomplex subunit 1 (NDUFB1, K03957): human NDUFB1
  NADH dehydrogenase (ubiquinone) 1 beta subcomplex subunit 2 (NDUFB2, K03958): human NDUFB2
  NADH dehydrogenase (ubiquinone) 1 beta subcomplex subunit 3 (NDUFB3, K03959): human NDUFB3
  NADH dehydrogenase (ubiquinone) 1 beta subcomplex subunit 4 (NDUFB4, K03960): human NDUFB4
  NADH dehydrogenase (ubiquinone) 1 beta subcomplex subunit 5 (NDUFB5, K03961): human NDUFB5
  NADH dehydrogenase (ubiquinone) 1 beta subcomplex subunit 6 (NDUFB6, K03962): human NDUFB6
  NADH dehydrogenase (ubiquinone) 1 beta subcomplex subunit 7 (NDUFB7, K03963): human NDUFB7
  NADH dehydrogenase (ubiquinone) 1 beta subcomplex subunit 8 (NDUFB8, K03964): human NDUFB8
  NADH dehydrogenase (ubiquinone) 1 beta subcomplex subunit 9 (NDUFB9, K03965): human NDUFB9
  NADH dehydrogenase (ubiquinone) 1 beta subcomplex subunit 10 (NDUFB10, K03966): human NDUFB10
  NADH dehydrogenase (ubiquinone) 1 subunit C1 (NDUFC1, K03967): human NDUFC1
  NADH dehydrogenase (ubiquinone) 1 subunit C2 (NDUFC2, K03968): human NDUFC2-KCTD14, NDUFC2
  serine/threonine-protein phosphatase 2B catalytic subunit (PPP3C, CNA, K04348) [EC 3.1.3.16]: human PPP3CA, PPP3CB, PPP3CC; budding yeast CNA1, CMP2
  cyclic AMP-dependent transcription factor ATF-4 (ATF4, CREB2, K04374): human ATF4
  Ras-related C3 botulinum toxin substrate 1 (RAC1, K04392): human RAC1
  caspase 9 (CASP9, K04399) [EC 3.4.22.62]: human CASP9
  mitogen-activated protein kinase kinase kinase 5 (MAP3K5, ASK1, K04426) [EC 2.7.11.25]: human MAP3K5
  mitogen-activated protein kinase kinase 3 (MAP2K3, MKK3, K04432) [EC 2.7.12.2]: human MAP2K3
  mitogen-activated protein kinase kinase 6 (MAP2K6, MKK6, K04433) [EC 2.7.12.2]: human MAP2K6
  p38 MAP kinase (P38, K04441) [EC 2.7.11.24]: human MAPK14, MAPK11, MAPK13, MAPK12; budding yeast HOG1
  tumor protein p53 (TP53, P53, K04451): human TP53
  DNA damage-inducible transcript 3 (DDIT3, CHOP, K04452): human DDIT3
  ubiquilin (UBQLN, DSK2, K04523): human UBQLNL, UBQLN2, UBQLN1, UBQLN3, UBQLN4; budding yeast DSK2
  parkin (PARK2, K04556) [EC 2.3.2.31]: human PRKN
  superoxide dismutase, Cu-Zn family (SOD1, K04565) [EC 1.15.1.1]: human SOD1; budding yeast SOD1; E. coli sodC
  copper chaperone for superoxide dismutase (CCS, K04569): human CCS; budding yeast CCS1
  Bcl-2-like 1 (apoptosis regulator Bcl-X) (BCL2L1, bcl-xL, K04570): human BCL2L1
  neurofilament light polypeptide (NEFL, NF-L, K04572): human NEFL
  neurofilament medium polypeptide (neurofilament 3) (NEF3, NF-M, K04573): human NEFM
  neurofilament heavy polypeptide (NEFH, NF-H, K04574): human NEFH
  amyotrophic lateral sclerosis 2 protein (ALS2, K04575): human ALS2
  huntingtin-associated protein 1 (HAP1, K04647): human HAP1
  dynactin 1 (DCTN1, K04648): human DCTN1; budding yeast NIP100
  BH3 interacting domain death agonist (BID, K04726): human BID
  caspase 12 (CASP12, K04741) [EC 3.4.22.-]: human CASP12
  inositol 1,4,5-triphosphate receptor type 3 (ITPR3, K04960): human ITPR3
  receptor tyrosine-protein kinase erbB-4 (ERBB4, HER4, K05085) [EC 2.7.10.1]: human ERBB4
  tumor necrosis factor receptor superfamily member 1B (TNFRSF1B, TNFR2, K05141): human TNFRSF1B
  glutamate receptor 1 (GRIA1, K05197): human GRIA1
  glutamate receptor 2 (GRIA2, K05198): human GRIA2
  glutamate receptor ionotropic, NMDA 1 (GRIN1, K05208): human GRIN1
  glutamate receptor ionotropic, NMDA 2A (GRIN2A, K05209): human GRIN2A
  glutamate receptor ionotropic, NMDA 2B (GRIN2B, K05210): human GRIN2B
  glutamate receptor ionotropic, NMDA 2C (GRIN2C, K05211): human GRIN2C
  glutamate receptor ionotropic, NMDA 2D (GRIN2D, K05212): human GRIN2D
  TANK-binding kinase 1 (TBK1, K05410) [EC 2.7.11.10]: human TBK1
  neuregulin 1 (NRG1, K05455): human NRG1
  neuregulin 2 (NRG2, K05456): human NRG2
  neuregulin 3 (NRG3, K05457): human NRG3
  neuregulin 4 (NRG4, K05458): human NRG4
  solute carrier family 1 (glial high affinity glutamate transporter), member 2 (SLC1A2, EAAT2, K05613): human SLC1A2
  PTEN induced putative kinase 1 (PINK1, K05688) [EC 2.7.11.1]: human PINK1
  actin beta/gamma 1 (ACTB_G1, K05692): human ACTB, ACTG1
  profilin (PFN, K05759): human PFN3, PFN4, PFN1, PFN2; budding yeast PFY1
  voltage-dependent anion channel protein 1 (VDAC1, K05862): human VDAC1
  serine/threonine-protein phosphatase 2B regulatory subunit (PPP3R, CNB, K06268): human CHP1, PPP3R1, PPP3R2, CHP2; budding yeast CNB1
  26S proteasome regulatory subunit N13 (RPN13, K06691): human ADRM1; budding yeast RPN13
  26S proteasome regulatory subunit N4 (PSMD9, RPN4, K06693): human PSMD9; budding yeast NAS2
  serine/threonine-protein kinase mTOR (MTOR, FRAP, K07203) [EC 2.7.11.1]: human MTOR; budding yeast TOR1, TOR2
  tubulin alpha (TUBA, K07374): human TUBA1B, TUBA3E, TUBA3D, TUBA8, TUBA4A, TUBA3C, TUBA1A, TUBAL3, TUBA4B, TUBA1C; budding yeast TUB1, TUB3
  tubulin beta (TUBB, K07375): human TUBB3, TUBB4A, TUBB4B, 124908013, 124908015, 124908041, TUBB, TUBB8B, TUBB8, TUBB2B, TUBB2A, TUBB1, TUBB6; budding yeast TUB2
  peripherin (PRPH, K07607): human PRPH
  Ras-related protein Rab-1A (RAB1A, K07874): human RAB1A; budding yeast YPT1
  Ras-related protein Rab-5A (RAB5A, K07887): human RAB5A
  Ras-related protein Rab-8A (RAB8A, MEL, K07901): human RAB8A; budding yeast SEC4
  Ras-related protein Rab-39B (RAB39B, K07925): human RAB39B
  serine/threonine-protein kinase ULK2 (ULK2, ATG1, K08269) [EC 2.7.11.1]: human ULK3, ULK1, ULK2; budding yeast ATG1
  autophagy-related protein 13 (ATG13, K08331): human ATG13; budding yeast ATG13
  phosphoinositide-3-kinase, regulatory subunit 4 (PIK3R4, VPS15, K08333) [EC 2.7.11.1]: human PIK3R4; budding yeast VPS15
  beclin (BECN, VPS30, K08334): human BECN2, BECN1; budding yeast VPS30
  cytochrome c (CYC, K08738): human CYCS; budding yeast CYC7, CYC1
  serine/threonine-protein kinase/endoribonuclease IRE1 (ERN1, K08852) [EC 2.7.11.1, 3.1.26.-]: human ERN1; budding yeast IRE1
  eukaryotic translation initiation factor 2-alpha kinase 3 (EIF2AK3, PERK, K08860) [EC 2.7.11.1]: human EIF2AK3
  X box-binding protein 1 (XBP1, K09027): human XBP1
  cyclic AMP-dependent transcription factor ATF-6 alpha (ATF6A, K09054): human ATF6
  nucleoprotein TPR (TPR, MLP1, K09291): human TPR; budding yeast MLP2, MLP1
  endoplasmic reticulum chaperone BiP (HSPA5, BIP, K09490) [EC 5.6.1.10]: human HSPA5; budding yeast KAR2
  kinesin family member 5 (plus-end-directed kinesin ATPase) (KIF5, K10396) [EC 5.6.1.3]: human KIF5A, KIF5B, KIF5C; budding yeast SMY1
  kinesin light chain (KLC, K10407): human KLC3, KLC1, KLC2, KLC4
  dynein axonemal heavy chain (DNAH, K10408): human DNAH14, DNAH2, DNAH5, DNAH6, DNAH8, DNAH9, DNAH10, DNAH12, DNAH1, DNAH3, DNAH7, DNAH17, DNAH11
  dynein axonemal intermediate chain 1 (DNAI1, K10409): human DNAI1
  dynein axonemal light intermediate chain 1 (DNALI, K10410): human DNALI1
  dynein axonemal light chain 1 (DNAL1, K10411): human DNAL1
  dynein axonemal light chain 4 (DNAL4, K10412): human DNAL4
  dynactin 2 (DCTN2, K10424): human DCTN2
  dynactin 3 (DCTN3, K10425): human DCTN3
  dynactin 4 (DCTN4, K10426): human DCTN4
  dynactin 5 (DCTN5, K10427): human DCTN5
  dynactin 6 (DCTN6, K10428): human DCTN6
  microtubule-associated protein 1 light chain (MAP1LC, K10435): human MAP1LC3BP1, MAP1LC3C, MAP1LC3B2, MAP1LC3B, MAP1LC3A
  ATP-dependent RNA/DNA helicase, senataxin (SETX, ALS4, K10706) [EC 5.6.2.5, 5.6.2.3]: human SETX; budding yeast SEN1
  vesicle-associated membrane protein-associated protein B (VAPB, ALS8, K10707): human VAPB
  26 proteasome complex subunit DSS1 (SHFM1, DSS1, K10881): human SEM1; budding yeast SEM1
  dynein axonemal intermediate chain 2 (DNAI2, K11143): human DNAI2
  NADH dehydrogenase (ubiquinone) 1 beta subcomplex subunit 11 (NDUFB11, K11351): human NDUFB11
  NADH dehydrogenase (ubiquinone) 1 alpha subcomplex subunit 12 (NDUFA12, K11352): human NDUFA12
  NADH dehydrogenase (ubiquinone) 1 alpha subcomplex subunit 13 (NDUFA13, K11353): human NDUFA13
  histone deacetylase 6 (HDAC6, K11407) [EC 3.5.1.98]: human HDAC6; budding yeast HDA1
  mitochondrial import receptor subunit TOM40 (TOM40, K11518): human TOMM40, TOMM40L; budding yeast TOM40
  Derlin-1 (DERL1, K11519): human DERL1
  E3 SUMO-protein ligase RanBP2 (RANBP2, NUP358, K12172) [EC 2.3.2.-]: human RGPD4, RANBP2
  charged multivesicular body protein 2B (CHMP2B, K12192): human CHMP2B
  TRAF family member-associated NF-kappa-B activator (TANK, K12650): human TANK
  heterogeneous nuclear ribonucleoprotein A1/A3 (HNRNPA1_3, K12741): human HNRNPA1L2, HNRNPA3, HNRNPA1, HNRNPA1L3
  THO complex subunit 4 (THOC4, ALYREF, K12881): human ALYREF; budding yeast YRA1
  nuclear cap-binding protein subunit 1 (NCBP1, CBP80, K12882): human NCBP1; budding yeast STO1
  serine/arginine-rich splicing factor 3 (SRSF3, SFRS3, K12892): human SRSF3
  serine/arginine-rich splicing factor 7 (SRSF7, SFRS7, K12896): human SRSF7
  RNA-binding protein FUS (TLS, FUS, K13098): human FUS
  heterogeneous nuclear ribonucleoprotein A2/B1 (HNRNPA2B1, K13158): human HNRNPA2B1
  matrin 3 (MATR3, K13213): human MATR3
  nitric-oxide synthase, brain (NOS1, K13240) [EC 1.14.13.39]: human NOS1
  nitric-oxide synthase, inducible (NOS2, K13241) [EC 1.14.13.39]: human NOS2
  transitional endoplasmic reticulum ATPase (VCP, CDC48, K13525): human VCP; budding yeast CDC48
  protein transport protein SEC13 (SEC13, K14004): human SEC13; budding yeast SEC13
  nuclear RNA export factor (NXF, TAP, K14284): human NXF1, NXF5, NXF3, NXF2, NXF2B; budding yeast MEX67
  NTF2-related export protein 1/2 (NXT1_2, P15, K14285): human NXT1, NXT2
  nuclear pore complex protein Nup50 (NUP50, NPAP60, K14295): human NUP50
  nuclear pore complex protein Nup153 (NUP153, K14296): human NUP153
  nuclear pore complex protein Nup98-Nup96 (NUP98, ADAR2, K14297): human NUP98; budding yeast NUP100, NUP116
  mRNA export factor (RAE1, GLE2, K14298): human RAE1; budding yeast GLE2
  nucleoporin SEH1 (SEH1, K14299): human SEH1L; budding yeast SEH1
  nuclear pore complex protein Nup133 (NUP133, K14300): human NUP133; budding yeast NUP133
  nuclear pore complex protein Nup107 (NUP107, NUP84, K14301): human NUP107; budding yeast NUP84
  nuclear pore complex protein Nup37 (NUP37, K14302): human NUP37
  nuclear pore complex protein Nup160 (NUP160, NUP120, K14303): human NUP160; budding yeast NUP120
  nuclear pore complex protein Nup85 (NUP85, K14304): human NUP85; budding yeast NUP85
  nuclear pore complex protein Nup43 (NUP43, K14305): human NUP43
  nuclear pore complex protein Nup62 (NUP62, NSP1, K14306): human NUP62; budding yeast NSP1
  nucleoporin p58/p45 (NUPL1, NUP49, K14307): human NUP58; budding yeast NUP49
  nuclear pore complex protein Nup54 (NUP54, NUP57, K14308): human NUP54; budding yeast NUP57
  nuclear pore complex protein Nup93 (NUP93, NIC96, K14309): human NUP93; budding yeast NIC96
  nuclear pore complex protein Nup205 (NUP205, NUP192, K14310): human NUP205; budding yeast NUP192
  nuclear pore complex protein Nup188 (NUP188, K14311): human NUP188; budding yeast NUP188
  nuclear pore complex protein Nup155 (NUP155, NUP170, K14312): human NUP155; budding yeast NUP170, NUP157
  nuclear pore complex protein Nup53 (NUP35, NUP53, K14313): human NUP35; budding yeast NUP53
  nuclear pore complex protein Nup210 (NUP210, GP210, K14314): human NUP210, NUP210L
  nucleoporin NDC1 (NDC1, TMEM48, K14315): human NDC1; budding yeast NDC1
  nuclear pore complex protein Nup121 (POM121, NUP121, K14316): human POM121C, POM121L2, POM121
  nuclear pore complex protein Nup214 (NUP214, CAN, K14317): human NUP214
  nuclear pore complex protein Nup88 (NUP88, K14318): human NUP88
  sequestosome 1 (SQSTM1, K14381): human SQSTM1
  centractin (ACTR1, ARP1, K16575): human ACTR1B, ACTR1A; budding yeast ARP1
  actin-related protein 10 (ACTR10, ARP11, K16576): human ACTR10
  angiogenin (ANG, RNASE5, K16631) [EC 3.1.27.-]: human ANG
  annexin A7/11 (ANXA7_11, K17095): human ANXA7, ANXA11
  RB1-inducible coiled-coil protein 1 (RB1CC1, K17589): human RB1CC1
  beclin 1-associated autophagy-related key regulator (ATG14L, ATG14, K17889): human ATG14
  autophagy-related protein 2 (ATG2, K17906): human ATG2A, ATG2B; budding yeast ATG2
  autophagy-related protein 18 (WIPI1_2, ATG18, K17908): human WIPI2, WIPI1; budding yeast ATG18, ATG21
  activating molecule in BECN1-regulated autophagy protein 1 (AMBRA1, K17985): human AMBRA1
  nucleoporin GLE1 (GLE1, K18723): human GLE1; budding yeast GLE1
  spatacsin (SPG11, K19026): human SPG11
  autophagy-related protein 101 (ATG101, K19730): human ATG101
  optineurin (OPTN, FIP2, K19946): human OPTN
  sigma non-opioid intracellular receptor (SIGMAR1, K20719): human SIGMAR1
  calcium uniporter protein, mitochondrial (MCU, K20858): human MCU
  nuclear receptor-binding factor 2 (NRBF2, K21246): human NRBF2
  serine/threonine-protein kinase ULK1 (ULK1, K21357) [EC 2.7.11.1]: human ULK1
  coiled-coil-helix-coiled-coil-helix domain-containing protein 10 (CHCHD10, K22759): human CHCHD10
  phosphatidylinositol 3,5-bisphosphate 5-phosphatase (FIG4, K22913) [EC 3.1.3.-]: human FIG4; budding yeast FIG4
  TAR DNA-binding protein 43 (TARDBP, TDP43, K23600): human TARDBP
  guanine nucleotide exchange protein C9orf72 (C9ORF72, K23609): human C9orf72
  WD repeat-containing protein 41 (WDR41, K23610): human WDR41
  guanine nucleotide exchange protein SMCR8 (SMCR8, K23611): human SMCR8
  ataxin-2 (ATXN2, K23625): human ATXN2L, ATXN2

Compounds
  H2O (C00001)
  ADP (C00008)
  L-Glutamate (C00025)
  Hydrogen peroxide (C00027)
  DNA (C00039)
  RNA (C00046)
  L-Arginine (C00062)
  Copper (C00070)
  Calcium cation (C00076)
  Nitric oxide (C00533)
  Superoxide (C00704)
  1-Phosphatidyl-1D-myo-inositol 3-phosphate (C04549)
  Hydroxyl radical (C16844)
  Peroxynitrite (C16845)

Name of this pathway: Amyotrophic lateral sclerosis
KEGG reference pathway map05014
Class: Human Diseases > Neurodegenerative disease

Amyotrophic lateral sclerosis (ALS) is a neurodegenerative disorder characterized by a progressive degeneration of motor neurons in the brain and spinal cord. In 90% of patients, ALS is sporadic, with no clear genetic linkage. On the other hand, the remaining 10% of cases show familial inheritance, with mutations in SOD1, TDP43(TARDBP), FUS, or C9orf72 genes being the most frequent causes. In spite of such difference, familial ALS and sporadic ALS have similarities in their pathological features. Proposed disease mechanisms contributing to motor neuron degeneration in ALS are: impaired proteostasis, aberrant RNA processing, mitochondrial disfunction and oxidative stress, microglia activation, and axonal dysfunction.

Network elements (human)
  Mutation-caused aberrant SOD1 to intrinsic apoptotic pathway (N01135)
  Mutation-caused aberrant TDP43 to electron transfer in Complex I (N01136)
  Mutation-inactivated OPTN to PINK-Parkin-mediated autophagosome formation (N01138)
  Mutation-inactivated p62 to PINK-Parkin-mediated autophagosome formation (N01139)
  Mutation-inactivated TBK1 to TBK1-mediated autophagosome formation (N01141)
  Mutation-inactivated C9orf72 to C9orf72-mediated autophagy initiation (N01143)
  Mutation-caused aberrant SOD1 to 26S proteasome-mediated protein degradation (N01144)
  Mutation-inactivated VCP to 26S proteasome-mediated protein degradation (N01145)
  Mutation-inactivated UBQLN2 to 26S proteasome-mediated protein degradation (N01146)
  Mutation-caused aberrant SOD1 to ATF6-mediated transcription (N01147)
  Mutation-caused aberrant SOD1 to IRE1a-XBP1 signaling pathway (N01148)
  Mutation-caused aberrant SOD1 to PERK-ATF4 signaling pathway (N01149)
  Mutation-inactivated VAPB to ATF6-mediated transcription (N01150)
  Mutation-inactivated SIGMAR1 to Ca2+ -apoptotic pathway (N01151)
  Mutation-caused aberrant GLE1 to nuclear export of mRNA (N01153)
  Mutation-caused aberrant TDP43 to TDP-43-regulated splicing (N01155)
  Mutation-caused aberrant FUS to FUS-regulated splicing (N01157)
  Mutation-caused aberrant DCTN1 to retrograde axonal transport (N01158)
  Mutation-caused aberrant TUBA4A to retrograde axonal transport (N01159)
  Mutation-caused aberrant SOD1 to retrograde axonal transport (N01160)
  Mutation-caused aberrant PFN1 to actin polymerization (N01162)
  Mutation-inactivated ERBB4 to NRG-ERBB4-PI3K signaling pathway (N01164)

Diseases
  Amyotrophic lateral sclerosis (ALS) (H00058)

Related pathways
  Oxidative phosphorylation (map00190)
  Nucleocytoplasmic transport (map03013)
  Proteasome (map03050)
  MAPK signaling pathway (map04010)
  ErbB signaling pathway (map04012)
  Calcium signaling pathway (map04020)
  p53 signaling pathway (map04115)
  Mitophagy - animal (map04137)
  Autophagy - animal (map04140)
  Protein processing in endoplasmic reticulum (map04141)
  Apoptosis (map04210)
  Glutamatergic synapse (map04724)
  Regulation of actin cytoskeleton (map04810)

References
  Brown RH and Al-Chalabi A. Amyotrophic Lateral Sclerosis. N Engl J Med 377:162-172 (2017) doi:10.1056/NEJMra1603471
  Webster CP et al. Protein Homeostasis in Amyotrophic Lateral Sclerosis: Therapeutic Opportunities? Front Mol Neurosci 10:123 (2017) doi:10.3389/fnmol.2017.00123
  Valko K and Ciesla L. Amyotrophic lateral sclerosis. Prog Med Chem 58:63-117 (2019) doi:10.1016/bs.pmch.2018.12.001
  Mathis S et al. Genetics of amyotrophic lateral sclerosis: A review. J Neurol Sci 399:217-226 (2019) doi:10.1016/j.jns.2019.02.030
  Turner MR et al. Controversies and priorities in amyotrophic lateral sclerosis. Lancet Neurol 12:310-22 (2013) doi:10.1016/S1474-4422(13)70036-X
  Pasinelli P and Brown RH. Molecular biology of amyotrophic lateral sclerosis: insights from genetics. Nat Rev Neurosci 7:710-23 (2006) doi:10.1038/nrn1971
  Goodall EF and Morrison KE. Amyotrophic lateral sclerosis (motor neuron disease): proposed mechanisms and pathways to treatment. Expert Rev Mol Med 8:1-22 (2006) doi:10.1017/S1462399406010854
  Smith EF et al. The role of mitochondria in amyotrophic lateral sclerosis. Neurosci Lett 710:132933 (2019) doi:10.1016/j.neulet.2017.06.052
  Kodavati M et al. Altered Mitochondrial Dynamics in Motor Neuron Disease: An Emerging Perspective. Cells 9:E1065 (2020) doi:10.3390/cells9041065
  Hervias I et al. Mitochondrial dysfunction and amyotrophic lateral sclerosis. Muscle Nerve 33:598-608 (2006) doi:10.1002/mus.20489
  Bacman SR et al. Mitochondrial involvement in amyotrophic lateral sclerosis: trigger or target? Mol Neurobiol 33:113-31 (2006) doi:10.1385/MN:33:2:113
  Lin MT and Beal MF. Mitochondrial dysfunction and oxidative stress in neurodegenerative diseases. Nature 443:787-95 (2006) doi:10.1038/nature05292
  Bendotti C et al. Inter- and intracellular signaling in amyotrophic lateral sclerosis: role of p38 mitogen-activated protein kinase. Neurodegener Dis 2:128-34 (2005) doi:10.1159/000089617
  Simpson EP et al. Oxidative Stress: a common denominator in the pathogenesis of amyotrophic lateral sclerosis. Curr Opin Rheumatol 15:730-6 (2003) doi:10.1097/00002281-200311000-00008
  Bendotti C and Carri MT. Lessons from models of SOD1-linked familial ALS. Trends Mol Med 10:393-400 (2004) doi:10.1016/j.molmed.2004.06.009
  Robertson J et al. Pathways to motor neuron degeneration in transgenic mouse models. Biochimie 84:1151-60 (2002) doi:10.1016/S0300-9084(02)00025-1
  Eve DJ et al. Transcription factor p53 in degenerating spinal cords. Brain Res 1150:174-81 (2007) doi:10.1016/j.brainres.2007.02.088
  Bahar E et al. ER Stress-Mediated Signaling: Action Potential and Ca(2+) as Key Players. Int J Mol Sci 17:E1558 (2016) doi:10.3390/ijms17091558
  Bezprozvanny I. Calcium signaling and neurodegenerative diseases. Trends Mol Med 15:89-100 (2009) doi:10.1016/j.molmed.2009.01.001
  von Lewinski F and Keller BU. Ca2+, mitochondria and selective motoneuron vulnerability: implications for ALS. Trends Neurosci 28:494-500 (2005) doi:10.1016/j.tins.2005.07.001
  Julien JP. Amyotrophic lateral sclerosis. unfolding the toxicity of the misfolded. Cell 104:581-91 (2001) doi:10.1016/S0092-8674(01)00244-6
  Hand CK and Rouleau GA. Familial amyotrophic lateral sclerosis. Muscle Nerve 25:135-59 (2002) doi:10.1002/mus.10000
  Barber SC et al. Oxidative stress in ALS: a mechanism of neurodegeneration and a therapeutic target. Biochim Biophys Acta 1762:1051-67 (2006) doi:10.1016/j.bbadis.2006.03.008
  Prasad A et al. Molecular Mechanisms of TDP-43 Misfolding and Pathology in Amyotrophic Lateral Sclerosis. Front Mol Neurosci 12:25 (2019) doi:10.3389/fnmol.2019.00025
  Nguyen DKH et al. Autophagy as a common pathway in amyotrophic lateral sclerosis. Neurosci Lett 697:34-48 (2019) doi:10.1016/j.neulet.2018.04.006
  Lee JK et al. Role of autophagy in the pathogenesis of amyotrophic lateral sclerosis. Biochim Biophys Acta 1852:2517-24 (2015) doi:10.1016/j.bbadis.2015.08.005
  Oakes JA et al. TBK1: a new player in ALS linking autophagy and neuroinflammation. Mol Brain 10:5 (2017) doi:10.1186/s13041-017-0287-x
  Ramesh N and Pandey UB. Autophagy Dysregulation in ALS: When Protein Aggregates Get Out of Hand. Front Mol Neurosci 10:263 (2017) doi:10.3389/fnmol.2017.00263
  Kunita R et al. The Rab5 activator ALS2/alsin acts as a novel Rac1 effector through Rac1-activated endocytosis. J Biol Chem 282:16599-611 (2007) doi:10.1074/jbc.M610682200
  Hadano S et al. Molecular and cellular function of ALS2/alsin: implication of membrane dynamics in neuronal development and degeneration. Neurochem Int 51:74-84 (2007) doi:10.1016/j.neuint.2007.04.010
  Ruffoli R et al. Ultrastructural studies of ALS mitochondria connect altered function and permeability with defects of mitophagy and mitochondriogenesis. Front Cell Neurosci 9:341 (2015) doi:10.3389/fncel.2015.00341
  Menzies FM et al. Compromised autophagy and neurodegenerative diseases. Nat Rev Neurosci 16:345-57 (2015) doi:10.1038/nrn3961
  Casterton RL et al. Pathomechanism Heterogeneity in the Amyotrophic Lateral Sclerosis and Frontotemporal Dementia Disease Spectrum: Providing Focus Through the Lens of Autophagy. J Mol Biol 432:2692-2713 (2020) doi:10.1016/j.jmb.2020.02.018
  Lin G et al. Amyotrophic Lateral Sclerosis Pathogenesis Converges on Defects in Protein Homeostasis Associated with TDP-43 Mislocalization and Proteasome-Mediated Degradation Overload. Curr Top Dev Biol 121:111-171 (2017) doi:10.1016/bs.ctdb.2016.07.004
  Hetz C and Mollereau B. Disturbance of endoplasmic reticulum proteostasis in neurodegenerative diseases. Nat Rev Neurosci 15:233-49 (2014) doi:10.1038/nrn3689
  Xiang C et al. The role of endoplasmic reticulum stress in neurodegenerative disease. Apoptosis 22:1-26 (2017) doi:10.1007/s10495-016-1296-4
  Hughes D and Mallucci GR. The unfolded protein response in neurodegenerative disorders - therapeutic modulation of the PERK pathway. FEBS J 286:342-355 (2019) doi:10.1111/febs.14422
  Doyle KM et al. Unfolded proteins and endoplasmic reticulum stress in neurodegenerative disorders. J Cell Mol Med 15:2025-39 (2011) doi:10.1111/j.1582-4934.2011.01374.x
  Turner BJ and Atkin JD. ER stress and UPR in familial amyotrophic lateral sclerosis. Curr Mol Med 6:79-86 (2006) doi:10.2174/156652406775574550
  Nishitoh H et al. ALS-linked mutant SOD1 induces ER stress- and ASK1-dependent motor neuron death by targeting Derlin-1. Genes Dev 22:1451-64 (2008) doi:10.1101/gad.1640108
  Walker AK and Atkin JD. Stress signaling from the endoplasmic reticulum: A central player in the pathogenesis of amyotrophic lateral sclerosis. IUBMB Life 63:754-63 (2011) doi:10.1002/iub.520
  Renaud L et al. Key role of UBQLN2 in pathogenesis of amyotrophic lateral sclerosis and frontotemporal dementia. Acta Neuropathol Commun 7:103 (2019) doi:10.1186/s40478-019-0758-7
  Nguyen HP et al. ALS Genes in the Genomic Era and their Implications for FTD. Trends Genet 34:404-423 (2018) doi:10.1016/j.tig.2018.03.001
  Atkin G and Paulson H. Ubiquitin pathways in neurodegenerative disease. Front Mol Neurosci 7:63 (2014) doi:10.3389/fnmol.2014.00063
  Kim JM et al. Impaired Cu-Zn Superoxide Dismutase (SOD1) and Calcineurin (Cn) Interaction in ALS: A Presumed Consequence for TDP-43 and Zinc Aggregation in Tg SOD1(G93A) Rodent Spinal Cord Tissue. Neurochem Res 44:228-233 (2019) doi:10.1007/s11064-017-2461-z
  Benarroch EE. Sigma-1 receptor and amyotrophic lateral sclerosis. Neurology 91:743-747 (2018) doi:10.1212/WNL.0000000000006347
  Millecamps S and Julien JP. Axonal transport deficits and neurodegenerative diseases. Nat Rev Neurosci 14:161-76 (2013) doi:10.1038/nrn3380
  PubMed ids linked to this entry: 11239414, 11870681, 12595144, 14569202, 15310460, 16026864, 16372325, 16472115, 16603792, 16713195, 16723044, 16909017, 16924260, 17051205, 17409386, 17434459, 17566607, 18519638, 19230774, 21722302, 21834058, 23361386, 23415570, 24619348, 25071440, 25991442, 26264610, 26388731, 27649160, 27815720, 28057298, 28148298, 28512398, 28669745, 28700839, 28878620, 29299811, 29476642, 29605155, 29626651, 30242016, 30837838, 30870681, 30879475, 31319884, 32119873, 32344665
